hydroxyclavatol (cpd39705) in ModelSEED biochemistry

formula C10H12O4, charge 0; SMILES CC(=O)c1cc(C)c(O)c(CO)c1O; InChIKey NZEIRBAZKZISJD-UHFFFAOYSA-N

ChEBI 188926

Formed in:
- O2 + 2-Oxoglutarate + clavatol => CO2 + Succinate + hydroxyclavatol (rxn56850)
Consumed in:
- hydroxyclavatol => H2O + o-quinone methide (rxn56851)